Glycan: (Gal)4 (Glc)1 (GlcNAc)4 (Man)3
KEGG glycan G04032

[Properties]
  Mass: 2127.9
  Composition: (Gal)4 (Glc)1 (GlcNAc)4 (Man)3

[Cross-references]
  CCSD
  GlyTouCan: G16074RV
  JCGGDB: JCGG-STR010652
